Text mining of the figure suggests these Homo sapiens genes: CD4, AP1S3, IL36A, CARD14, SERPINA3, CCL3

Caption: The IL-36 signaling pathway. Keratinocytes secrete IL-36 cytokines as precursors. These are cleaved, becoming biologically active, and bind to IL-36 on the surface of keratinocytes, inducing an inflammatory cascade that promotes IL-36 expression. IL-36 cytokines also induce the expression of numerous cytokines, neutrophilic chemokines, and lymphokines, further propagating this pro-inflammatory cycle. AP-1-activating protein-1, CARD caspase recruitment domain, CCL chemokine (C–C motif) ligand, CXCL chemokine (C–X–C motif) ligand, IL interleukin, MAPK mitogen-activated protein kinase, mRNA messenger RNA, NET neutrophil extracellular trap, NFκB nuclear factor kappa-light-chain-enhancer of activated B cells, R receptor RA receptor antagonist, RAcP receptor accessory protein, and TNF tumor necrosis factor. Image retrieved from Marrakchi et al. 2022 [12]. Licensed under a Creative Commons Attribution-Non-commercial 4.0 International License. License statement: this image is licensed under a Creative Commons Attribution-Non-commercial 4.0 International License, which permits any non-commercial use, sharing, adaptation, distribution, and reproduction in any medium or format, as long as appropriate credit is given to the original author(s) and the source, and a link to the Creative Commons license is provided. To view a copy of this license, visit http://creativecommons.org/licenses/by-nc/4.0/ (accessed on 31 May 2024)
Paper: New and Emerging Treatments for Generalized Pustular Psoriasis: Focus on IL-36 Receptor Inhibitors. João Vilaça, et al. Pharmaceutics. 2024 Jul;16(7). PMC11279831, F1
Pathway figure: IL-36 signaling pathway
